MOCS3: pathway-derived functional interactions
Reactome functional interaction network. Organism: Homo sapiens.

- MOCS3 acts on [catalysis, shared input] MOCS2.
- MOCS3 is acted on by [catalysis] NFS1.